Kinetic measurements of one enzymatic reaction
Mycobacterium smegmatis: purine-nucleoside phosphorylase (EC 2.4.2.1). Source: Identification and characterization of two adenosine phosphorylase activities in Mycobacterium smegmatis (PMID 21821769).
  forward direction; rate law Michaelis-Menten; pH 7.3, 37 °C; Vmax 7.5e-09 ± 1.667e-10 M s^-1, concentration(Adenosine) 4e-05 to 0.0004 M, Km(Adenosine) 9.8e-05 ± 6e-06 M, concentration(Phosphate) 0.05 M
  forward direction; rate law Michaelis-Menten; pH 7.3, 37 °C; concentration(Phosphate) 0.00025 to 0.005 M, Km(Phosphate) 0.0007 ± 0.0001 M, concentration(Adenosine) 0.0002 M, Vmax 5.833e-09 ± 3.333e-10 M s^-1
  reverse direction; rate law Michaelis-Menten; pH 7.3, 37 °C; Km(Adenine) 4.3e-05 ± 7e-06 M, Vmax 2.267e-08 ± 1.333e-09 M s^-1, concentration(alpha-D-Ribose 1-phosphate) 0.0002 M, concentration(Adenine) 4e-05 to 0.0004 M
  reverse direction; rate law Michaelis-Menten; pH 7.3, 37 °C; Km(alpha-D-Ribose 1-phosphate) 7e-05 ± 1e-05 M, concentration(alpha-D-Ribose 1-phosphate) 4e-05 to 0.0004 M, concentration(Adenine) 0.0002 M, Vmax 2.45e-08 ± 1.5e-09 M s^-1
Mycobacterium smegmatis: S-methyl-5'-thioadenosine phosphorylase (EC 2.4.2.28).
  forward direction; rate law Michaelis-Menten; pH 7.3, 37 °C; concentration(Phosphate) 0.05 M, Km(Adenosine) 0.00031 ± 4e-05 M, concentration(Adenosine) 4e-05 to 0.0004 M
Pseudomonas aeruginosa: S-methyl-5'-thioinosine phosphorylase (EC 2.4.2.44), PA3004 (Q9HZK1). Source: Methylthioinosine phosphorylase from Pseudomonas aeruginosa. Structure and annotation of a novel enzyme in quorum sensing (PMID 21197954).
  forward direction
Pyrococcus furiosus: purine-nucleoside phosphorylase (EC 2.4.2.1), mtnP (Q8U4Q8). Source: Methylthioadenosine phosphorylase from the archaeon Pyrococcus furiosus. Mechanism of the reaction and assignment of disulfide bonds (PMID 15606771).
  forward direction; rate law Product inhibition; recombinant; pH 7.4, 80 °C; concentration(alpha-D-Ribose 1-phosphate) 0 to 0.0002 M, Ki(alpha-D-Ribose 1-phosphate) 0.0003669 M, Ki(alpha-D-Ribose 1-phosphate) 0.0004362 M, concentration(Adenosine) 0 to 8e-05 M, concentration(unknown compound) 0.002 mg/ml
  forward direction; rate law Michaelis-Menten; recombinant; pH 7.4, 80 °C; Km(Adenosine) 0.000109 M
Pyrococcus furiosus: S-methyl-5'-thioadenosine phosphorylase (EC 2.4.2.28), mtnP (Q8U4Q8). Source: Methylthioadenosine phosphorylase from the archaeon Pyrococcus furiosus. Mechanism of the reaction and assignment of disulfide bonds (PMID 15606771).
  forward direction; rate law Product inhibition; recombinant; pH 7.4, 80 °C; concentration(alpha-D-Ribose 1-phosphate) 0 to 0.0002 M, concentration(unknown compound) 0.002 mg/ml, Ki(alpha-D-Ribose 1-phosphate) 0.0001135 M, concentration(Phosphate) 0 to 0.001 M

Reaction: Phosphate + Adenosine <-> Adenine + alpha-D-Ribose 1-phosphate (SABIO-RK)